# HCMV gH to ITGA/B-RhoA signaling pathway
KEGG network element N00394, Homo sapiens
Type: Pathogen

Definition:
UL75 -> (ITGAV+ITGB3) -> SRC -> RAC -| RHOA

Steps:
1. UL75 (gH) activates (ITGAV+ITGB3).
2. (ITGAV+ITGB3) activates SRC.
3. SRC activates RAC (RAC1, RAC2, RAC3).
4. RAC inhibits RHOA.

Perturbants:
K22777 (UL75)  gH; Cytomegalovirus envelope glycoprotein H

Genes:
ITGAV; integrin subunit alpha V (GeneID 3685)
ITGB3; integrin subunit beta 3 (GeneID 3690)
SRC; SRC proto-oncogene, non-receptor tyrosine kinase (GeneID 6714)
RAC1; Rac family small GTPase 1 (GeneID 5879)
RAC2; Rac family small GTPase 2 (GeneID 5880)
RAC3; Rac family small GTPase 3 (GeneID 5881)
RHOA; ras homolog family member A (GeneID 387)

Network maps:
Human cytomegalovirus (HCMV) (nt06167)

Pathways:
Human cytomegalovirus infection (hsa05163)

Diseases:
Cytomegalovirus infection (H00368)

References:
Evers DL et al. Cellular stress and signal transduction responses to human cytomegalovirus infection. Microbes Infect 6:1084-93 (2004) doi:10.1016/j.micinf.2004.05.026
Wang X et al. Integrin alphavbeta3 is a coreceptor for human cytomegalovirus. Nat Med 11:515-21 (2005) doi:10.1038/nm1236
